A KEGG ortholog group

## Functional classification
KEGG Orthology (KO) > Not Included in Pathway or Brite > Unclassified: metabolism > Enzymes with EC numbers
Enzymes > 1. Oxidoreductases > 1.14  Acting on paired donors, with incorporation or reduction of molecular oxygen > 1.14.12  With NADH or NADPH as one donor, and incorporation of two atoms of oxygen into the other donor > 1.14.12.17  this ortholog

This ortholog is nitric oxide dioxygenase.
KEGG ortholog K05916
Symbol: hmp, YHB1
EC: 1.14.12.17

## Genes in model organisms
Saccharomyces cerevisiae (budding yeast): YHB1
Escherichia coli K-12 MG1655: hmp
Bacillus subtilis subsp. subtilis 168: hmp
Schizosaccharomyces pombe (fission yeast): yhb1
Pseudomonas aeruginosa PAO1: fhp

## Cross-references
COG: COG1017 COG1018
GO: 0008941

## References
Gardner PR et al. Nitric oxide dioxygenase: an enzymic function for flavohemoglobin. Proc Natl Acad Sci U S A 95:10378-83 (1998) PMID:9724711
